Organism: Mus musculus
Source: miRTarBase
Content: experimentally tested microRNA to target interactions; genes are those of the organism named

Weak evidence from HITS-CLIP聽, PMID 24038734 (1):
Gnl1

microRNA: hsa-miR-196a-5p
